Nonalcoholic steatohepatitis-related hepatocellular carcinoma: is there a role for the androgen receptor pathway?
Nonalcoholic steatohepatitis-related hepatocellular carcinoma: is there a role for the androgen receptor pathway?. Mahmoud A Ali, et al. Onco Targets Ther. 2017;10:1403-1412. PMC5344425, F1

Pathways of androgen and AR in the pathogenesis of NASH, cirrhosis, and hepatocellular carcinoma.Note: Visual Art: © 2015 The University of Texas MD Anderson Cancer Center.Abbreviations: AR, androgen receptor; CCRK, cycle cycle-related kinase; HBV, hepatitis B virus; HCC, hepatocellular carcinoma; HCV, hepatitis C virus; IL, interleukin; MAPK, mitogen-activated protein kinase; NASH, nonalcoholic steatohepatitis; NF-κB, nuclear factor kappa-light-chain-enhancer of activated B cells; STAT 3, signal transducer and activator of transcription 3; TNF, tumor necrosis factor; VEGF, vascular endothelial growth factor; GSK3b, glycogen synthase kinase 3 beta; FFA, free fatty acid; HBVX, hepatitis B virus protein X; TGF1, tumor growth factor 1.

Possible Homo sapiens genes, matched automatically to the figure's text: TNF, GSK3B, AR, F2, CTNNB1
